Regulated operon: yoxA-dacC
Species: Bacillus subtilis 168
Database: DBTBS 4.1

Genes
Genes Synonyms Direction Genome position Function COG ID
yoxA
- 1999849..2000826 COG2017G
dacC pbp - 1998340..1999815 COG2027M

Operon evidence: lacZ plasmids
Reference: Pedersen LB, et al. (1998)

Promoters

Binding factor Regulation Location Absolute position Binding seq.(cis-element) Experimental evidence
SigB Promoter ND 2000891..2000931 AACGGTGTTTTTTTATTTGATAGGGGAAAATATAAAATGGA Petersohn A, et al. (1999): HB
SigH Promoter ND 2000874..2000918 TATTTGATAGGGGAAAATATAAAATGGAGGAAATATGGTACAGTA Pedersen LB, et al. (1998): RG SDS-PAGE

Terminator

Terminator sequence Absolute position Position from stop codon Free energy [kcal/mol] Downstream of
GGAGACCTGTTTTCCAAGAGAAAACAGGTTTTTTTATGTCTGT
     >>>>>>>>>     <<<<<<<<<
1998307..1998329
11..33
-13.3
dacC
